Arsenic Trioxide (part 3 of 26)
Homo sapiens, Comparative Toxicogenomics Database, MeSH D000077237

- Rosiglitazone inhibits the reaction [Arsenic Trioxide results in decreased phosphorylation of AKT1 protein] (PMID 30362509)
- setanaxib inhibits the reaction [Arsenic Trioxide results in decreased phosphorylation of AKT1 protein] (PMID 32305283)
- [Sirolimus co-treated with Arsenic Trioxide] results in decreased phosphorylation of AKT1 protein (PMID 25758096)
- tanespimycin promotes the reaction [Arsenic Trioxide results in decreased expression of AKT1 protein] (PMID 18566239)
- Taurine inhibits the reaction [Arsenic Trioxide results in decreased phosphorylation of AKT1 protein] (PMID 30362509)
- Tretinoin promotes the reaction [Arsenic Trioxide results in decreased expression of AKT1 protein] (PMID 30093655)
- AKT2 protein results in decreased susceptibility to Arsenic Trioxide (PMID 18048359)
- [Tretinoin co-treated with Arsenic Trioxide] results in increased expression of ALAS1 mRNA (PMID 15894607)
- Arsenic Trioxide binds to and affects the folding of ALB protein (PMID 25863441)
- Arsenic Trioxide inhibits the reaction [4-aminophenylarsenoxide binds to ALDH1A1 protein] (PMID 26598702)
- Arsenic Trioxide inhibits the reaction [4-aminophenylarsenoxide binds to ALDH1A3 protein] (PMID 26598702)
- ALDH3A1 protein inhibits the reaction [PML mutant form results in increased susceptibility to Arsenic Trioxide] (PMID 26118777)
- ALDH3A1 protein results in decreased susceptibility to Arsenic Trioxide (PMID 20707922)
- ALDH3A2 protein results in decreased susceptibility to Arsenic Trioxide (PMID 20707922)
- ALDH3B1 protein results in decreased susceptibility to Arsenic Trioxide (PMID 20707922)
- Arsenic Trioxide inhibits the reaction [4-aminophenylarsenoxide binds to ALDH4A1 protein] (PMID 26598702)
- [Tretinoin co-treated with Arsenic Trioxide] results in increased expression of ALDOA mRNA (PMID 15894607)
- Arsenic Trioxide inhibits the reaction [4-aminophenylarsenoxide binds to ALDOC protein] (PMID 26598702)
- Arsenic Trioxide inhibits the reaction [4-aminophenylarsenoxide binds to ALKBH4 protein] (PMID 26598702)
- [Tretinoin co-treated with Arsenic Trioxide] results in increased expression of ALOX5AP mRNA (PMID 15894607)
- Arsenic Trioxide inhibits the reaction [4-aminophenylarsenoxide binds to AMD1 protein] (PMID 26598702)
- AMFR protein results in decreased susceptibility to Arsenic Trioxide (PMID 20707922)
- Arsenic Trioxide inhibits the reaction [4-aminophenylarsenoxide binds to ANKHD1 protein] (PMID 26598702)
- ANKRD2 protein results in decreased susceptibility to Arsenic Trioxide (PMID 20707922)
- Arsenic Trioxide inhibits the reaction [4-aminophenylarsenoxide binds to ANKRD20A5P protein] (PMID 26598702)
- Arsenic Trioxide inhibits the reaction [4-aminophenylarsenoxide binds to ANKRD39 protein] (PMID 26598702)
- Arsenic Trioxide inhibits the reaction [4-aminophenylarsenoxide binds to ANKRD40 protein] (PMID 26598702)
- Arsenic Trioxide inhibits the reaction [4-aminophenylarsenoxide binds to ANKS1A protein] (PMID 26598702)
- ANXA1 mutant form results in increased susceptibility to Arsenic Trioxide (PMID 25983101)
- Arsenic Trioxide results in increased expression of and results in increased secretion of ANXA1 protein (PMID 18081892)
- Arsenic Trioxide inhibits the reaction [4-aminophenylarsenoxide binds to ANXA11 protein] (PMID 26598702)
- ANXA2 protein results in decreased susceptibility to Arsenic Trioxide (PMID 20707922)
- Arsenic Trioxide affects the localization of and results in decreased expression of ANXA2 protein (PMID 12165291)
- Arsenic Trioxide results in decreased expression of and results in increased degradation of ANXA2 mRNA (PMID 12165291)
- ANXA2P1 protein results in decreased susceptibility to Arsenic Trioxide (PMID 20707922)
- ANXA2P2 protein results in decreased susceptibility to Arsenic Trioxide (PMID 20707922)
- ANXA2P3 protein results in decreased susceptibility to Arsenic Trioxide (PMID 20707922)
- Arsenic Trioxide inhibits the reaction [4-aminophenylarsenoxide binds to ANXA2R protein] (PMID 26598702)
- ANXA3 protein results in decreased susceptibility to Arsenic Trioxide (PMID 20707922)
- Arsenic Trioxide inhibits the reaction [4-aminophenylarsenoxide binds to ANXA9 protein] (PMID 26598702)
- Arsenic Trioxide inhibits the reaction [4-aminophenylarsenoxide binds to AP2B1 protein] (PMID 26598702)
- [Arsenic Trioxide co-treated with nilotinib] affects the expression of AP2M1 mRNA (PMID 28786057)
- [Erlotinib Hydrochloride co-treated with Arsenic Trioxide] results in increased expression of APAF1 mRNA (PMID 29274334)
- [ruxolitinib co-treated with Arsenic Trioxide] results in increased expression of APAF1 mRNA (PMID 30012499)
- [Tretinoin co-treated with Arsenic Trioxide] results in increased expression of APLP2 mRNA (PMID 15894607)
- Arsenic Trioxide inhibits the reaction [4-aminophenylarsenoxide binds to APOE protein] (PMID 26598702)
- Arsenic Trioxide inhibits the reaction [4-aminophenylarsenoxide binds to APTX protein] (PMID 26598702)
- AQP3 gene mutant form affects the susceptibility to Arsenic Trioxide (PMID 30815697)
- [Arsenic Trioxide co-treated with Glucose] results in increased expression of AQP7 mRNA (PMID 37146668)
- [Arsenic Trioxide co-treated with Glucose] results in increased expression of AQP7 protein (PMID 37146668)
- INS protein inhibits the reaction [[Arsenic Trioxide co-treated with Glucose] results in increased expression of AQP7 mRNA] (PMID 37146668)
- INS protein inhibits the reaction [[Arsenic Trioxide co-treated with Glucose] results in increased expression of AQP7 protein] (PMID 37146668)
- AQP9 protein affects the reaction [Arsenic Trioxide promotes the reaction [Tretinoin results in decreased expression of and results in increased degradation of PIN1 protein]] (PMID 30093655)
- AQP9 protein affects the reaction [PIN1 protein affects the susceptibility to Arsenic Trioxide] (PMID 30093655)
- AQP9 protein affects the reaction [Tretinoin promotes the reaction [Arsenic Trioxide results in decreased expression of and results in increased degradation of PIN1 protein]] (PMID 30093655)
- AQP9 protein affects the uptake of and affects the susceptibility to Arsenic Trioxide (PMID 23563754)
- AQP9 protein promotes the reaction [CSF3 protein results in increased uptake of Arsenic Trioxide] (PMID 35590355)
- AQP9 protein results in increased import of Arsenic Trioxide (PMID 16968895)
- AQP9 protein results in increased susceptibility to Arsenic Trioxide (PMID 16968895)
- AQP9 protein results in increased uptake of and results in increased susceptibility to Arsenic Trioxide (PMID 15336539)
- AQP9 protein results in increased uptake of Arsenic Trioxide (PMID 19100828, 35590355)
- [Azacitidine results in increased expression of AQP9 mRNA] which results in increased uptake of Arsenic Trioxide (PMID 25953102)
- [CSF3 protein results in increased expression of AQP9 mRNA] which results in increased uptake of Arsenic Trioxide (PMID 35590355)
- [CSF3 protein results in increased expression of AQP9 protein] which results in increased uptake of Arsenic Trioxide (PMID 35590355)
- [Tretinoin co-treated with Arsenic Trioxide] results in increased expression of AQP9 mRNA (PMID 19225113)
- [Tretinoin results in increased expression of AQP9 mRNA] which results in increased import of Arsenic Trioxide (PMID 16968895)
- [Tretinoin results in increased expression of AQP9 mRNA] which results in increased susceptibility to Arsenic Trioxide (PMID 16968895)
- Arsenic Trioxide inhibits the reaction [Metribolone promotes the reaction [AR protein binds to KLK3 promoter]] (PMID 19131511)
- Arsenic Trioxide inhibits the reaction [4-aminophenylarsenoxide binds to ARFGAP3 protein] (PMID 26598702)
- ARHGAP19 protein results in increased susceptibility to Arsenic Trioxide (PMID 20707922)
- [Tretinoin co-treated with Arsenic Trioxide] results in decreased expression of ARHGAP26 mRNA (PMID 15894607)
- [Tretinoin co-treated with Arsenic Trioxide] results in increased expression of ARHGAP9 mRNA (PMID 15894607)
- ARID1A protein results in increased susceptibility to Arsenic Trioxide (PMID 20707922)
- ARID4B protein results in increased susceptibility to Arsenic Trioxide (PMID 20707922)
- ARL6IP5 protein promotes the reaction [Arsenic Trioxide results in increased cleavage of CASP9 protein] (PMID 18387645)
- ARL6IP5 protein promotes the reaction [Arsenic Trioxide results in increased phosphorylation of and results in increased activity of MAPK1 protein] (PMID 18387645)
- ARL6IP5 protein promotes the reaction [Arsenic Trioxide results in increased phosphorylation of and results in increased activity of MAPK3 protein] (PMID 18387645)
- ARL6IP5 protein results in increased susceptibility to Arsenic Trioxide (PMID 18387645)
- [Arsenic Trioxide results in increased abundance of Hydrogen Peroxide] which results in increased expression of ARL6IP5 protein (PMID 18387645)
- CAT protein inhibits the reaction [[Arsenic Trioxide results in increased abundance of Hydrogen Peroxide] which results in increased expression of ARL6IP5 protein] (PMID 18387645)
- [Tretinoin co-treated with Arsenic Trioxide] results in increased expression of ARL6IP5 mRNA (PMID 16468075)
- Arsenic Trioxide inhibits the reaction [4-aminophenylarsenoxide binds to ARL8B protein] (PMID 26598702)
- [Tretinoin co-treated with Arsenic Trioxide] results in increased expression of ARPC1B mRNA (PMID 15894607)
- Arsenic Trioxide inhibits the reaction [4-aminophenylarsenoxide binds to ARPC3 protein] (PMID 26598702)
- Arsenic Trioxide inhibits the reaction [Dasatinib results in increased expression of ARPP19 mRNA] (PMID 29266867)
- [Dasatinib co-treated with Arsenic Trioxide] results in decreased expression of ARPP19 mRNA (PMID 29266867)
- Arsenic Trioxide promotes the reaction [AS3MT protein binds to NLRP3 protein] (PMID 35226250)
- AS3MT gene polymorphism affects the susceptibility to Arsenic Trioxide (PMID 30376134)
- AS3MT mRNA promotes the reaction [Arsenic Trioxide inhibits the reaction [INS protein results in increased phosphorylation of GSK3B protein]] (PMID 35226250)
- AS3MT mRNA promotes the reaction [Arsenic Trioxide promotes the reaction [METTL14 protein binds to NLRP3 mRNA]] (PMID 35226250)
- AS3MT mRNA promotes the reaction [Arsenic Trioxide results in increased expression of CASP1 protein modified form] (PMID 35226250)
- AS3MT mRNA promotes the reaction [Arsenic Trioxide results in increased expression of IL1B protein] (PMID 35226250)
- AS3MT mRNA promotes the reaction [Arsenic Trioxide results in increased expression of NLRP3 protein] (PMID 35226250)
- AS3MT mRNA promotes the reaction [Arsenic Trioxide results in increased stability of NLRP3 mRNA] (PMID 35226250)
- Proanthocyanidins promotes the reaction [Arsenic Trioxide results in increased expression of AS3MT protein] (PMID 31355259)
- Arsenic Trioxide inhibits the reaction [4-aminophenylarsenoxide binds to ASB11 protein] (PMID 26598702)
- Arsenic Trioxide inhibits the reaction [4-aminophenylarsenoxide binds to ASB9 protein] (PMID 26598702)
- ASL protein results in decreased susceptibility to Arsenic Trioxide (PMID 20707922)
- ASPH protein results in decreased susceptibility to Arsenic Trioxide (PMID 20707922)
- Arsenic Trioxide inhibits the reaction [4-aminophenylarsenoxide binds to ASRGL1 protein] (PMID 26598702)
- [Tretinoin co-treated with Arsenic Trioxide] results in decreased expression of ASS1 mRNA (PMID 15894607)
- [Dasatinib co-treated with Arsenic Trioxide] results in decreased expression of ATAD2 mRNA (PMID 29266867)
- Arsenic Trioxide results in increased expression of and results in increased phosphorylation of ATF2 protein (PMID 24934751)
- Dasatinib promotes the reaction [Arsenic Trioxide results in increased phosphorylation of ATF2 protein] (PMID 29266867)
- ATF3 promotes the reaction [Arsenic Trioxide results in increased expression of MIR21 protein] (PMID 38295932)
- Dasatinib inhibits the reaction [Arsenic Trioxide results in increased expression of ATF4 protein] (PMID 29266867)
- Arsenic Trioxide promotes the reaction [nilotinib results in decreased expression of ATF6 protein] (PMID 23883479)
- Resveratrol inhibits the reaction [Arsenic Trioxide results in increased expression of ATF6 protein] (PMID 25107562)
- Acetylcysteine inhibits the reaction [Arsenic Trioxide results in increased expression of ATG12 mRNA] (PMID 29307831)
- Arsenic Trioxide promotes the reaction [ATG5 protein binds to ATG12 protein] (PMID 28978663)
- TFEB protein affects the reaction [Arsenic Trioxide results in increased expression of ATG12 mRNA] (PMID 29307831)
- Acetylcysteine inhibits the reaction [Arsenic Trioxide results in increased expression of ATG5 mRNA] (PMID 29307831)
- ATG5 protein promotes the reaction [Arsenic Trioxide results in increased degradation of FLT3 protein mutant form] (PMID 32284743)
- Chloroquine promotes the reaction [Arsenic Trioxide results in increased expression of ATG5 protein] (PMID 30338810)
- TFEB protein affects the reaction [Arsenic Trioxide results in increased expression of ATG5 mRNA] (PMID 29307831)
- Acetylcysteine inhibits the reaction [Arsenic Trioxide results in increased expression of ATG7 mRNA] (PMID 29307831)
- ATG7 protein promotes the reaction [Arsenic Trioxide results in increased degradation of BCR protein mutant form] (PMID 22898604)
- ATG7 protein promotes the reaction [Arsenic Trioxide results in increased degradation of FLT3 protein mutant form] (PMID 32284743)
- TFEB protein affects the reaction [Arsenic Trioxide results in increased expression of ATG7 mRNA] (PMID 29307831)
- Erlotinib Hydrochloride promotes the reaction [Arsenic Trioxide results in increased expression of ATM mRNA] (PMID 29274334)
- [ruxolitinib co-treated with Arsenic Trioxide] results in increased phosphorylation of ATM protein (PMID 30012499)
- ATP1B1 protein results in decreased susceptibility to Arsenic Trioxide (PMID 20707922)
- Acetylcysteine inhibits the reaction [Arsenic Trioxide results in increased expression of ATP6V0D1 mRNA] (PMID 29307831)
- TFEB protein affects the reaction [Arsenic Trioxide results in increased expression of ATP6V0D1 mRNA] (PMID 29307831)
- [Tretinoin co-treated with Arsenic Trioxide] results in increased expression of ATP6V0D1 mRNA (PMID 15894607)
- Arsenic Trioxide inhibits the reaction [4-aminophenylarsenoxide binds to ATP6V1E1 protein] (PMID 26598702)
- [Arsenic Trioxide co-treated with apatinib] results in increased expression of ATP6V1H mRNA (PMID 39223679)
- Erlotinib Hydrochloride promotes the reaction [Arsenic Trioxide results in increased expression of ATR mRNA] (PMID 29274334)
- Arsenic Trioxide inhibits the reaction [4-aminophenylarsenoxide binds to AURKC protein] (PMID 26598702)
- Arsenic Trioxide promotes the reaction [Tretinoin results in decreased expression of AZU1 mRNA] (PMID 26892147)
- [Tretinoin co-treated with Arsenic Trioxide] results in decreased expression of B3GAT3 mRNA (PMID 15894607)
- B3GNT3 protein results in decreased susceptibility to Arsenic Trioxide (PMID 20707922)
- B4GALT5 protein results in decreased susceptibility to Arsenic Trioxide (PMID 18439752)
- Arsenic Trioxide inhibits the reaction [4-aminophenylarsenoxide binds to BABAM1 protein] (PMID 26598702)
- Acetylcysteine inhibits the reaction [Arsenic Trioxide affects the localization of BACH1 protein] (PMID 19350554)
- [Arsenic Trioxide results in increased abundance of Arsenic] which results in increased expression of and affects the localization of BACH1 protein (PMID 33434570)
- [Arsenic Trioxide results in increased abundance of Arsenic] which results in increased expression of BACH1 mRNA (PMID 33434570)
- MIR155 mRNA inhibits the reaction [Arsenic Trioxide results in increased expression of BACH1 protein] (PMID 29260515)
- [Arsenic Trioxide co-treated with Curcumin] results in increased expression of BAD protein (PMID 27430728)
- [Arsenic Trioxide co-treated with NVP-BKM120] results in increased expression of BAD mRNA (PMID 31539632)
- Arsenic Trioxide inhibits the reaction [gaillardin results in increased expression of BAD mRNA] (PMID 38382534)
- Arsenic Trioxide promotes the reaction [Aprepitant results in increased expression of BAD mRNA] (PMID 30145367)
- Arsenic Trioxide results in increased phosphorylation of and results in increased activity of BAD protein (PMID 18387645)
- Erlotinib Hydrochloride promotes the reaction [Arsenic Trioxide results in increased expression of BAD mRNA] (PMID 29274334)
- NVP-BKM120 promotes the reaction [Arsenic Trioxide results in increased expression of BAD mRNA] (PMID 30316766)
- salvin promotes the reaction [Arsenic Trioxide results in decreased phosphorylation of BAD protein] (PMID 23239002)
- [Arsenic Trioxide co-treated with apatinib] results in increased expression of BAK1 protein (PMID 39223679)
- [Arsenic Trioxide co-treated with Ascorbic Acid co-treated with Disulfiram] results in decreased expression of BAK1 protein (PMID 24126434)
- 2-(4-nitrophenyl)-4-(4-fluorophenyl)-5-(4-pyridinyl)-1H-imidazole inhibits the reaction [Arsenic Trioxide affects the localization of BAX protein] (PMID 18412143)
- 3,4-dihydro-5-(4-(1-piperidinyl)butoxy)-1(2H)-isoquinolinone inhibits the reaction [[Arsenic Trioxide co-treated with phytosphingosine] results in increased localization of BAX protein] (PMID 17237268)
- Acetylcysteine inhibits the reaction [Arsenic Trioxide affects the localization of BAX protein] (PMID 18412143)
- Acetylcysteine inhibits the reaction [[Arsenic Trioxide co-treated with phytosphingosine] results in increased localization of BAX protein] (PMID 17237268)
- Acetylcysteine inhibits the reaction [Arsenic Trioxide results in increased expression of BAX protein] (PMID 26772155)
- Acetylcysteine inhibits the reaction [Arsenic Trioxide results in increased localization of BAX protein] (PMID 15735709)
- Acetylcysteine inhibits the reaction [Resveratrol promotes the reaction [Arsenic Trioxide results in increased expression of BAX protein]] (PMID 26772155)
- allicin inhibits the reaction [Arsenic Trioxide results in increased expression of BAX protein] (PMID 27561292)
- [Arsenic Trioxide co-treated with 2-(4-morpholinyl)-8-phenyl-4H-1-benzopyran-4-one] results in increased activity of BAX protein (PMID 15665116)
- [Arsenic Trioxide co-treated with Ascorbic Acid co-treated with Disulfiram] results in increased expression of BAX protein (PMID 24126434)
- [Arsenic Trioxide co-treated with Calcitriol] results in increased expression of BAX mRNA (PMID 34025784)
- [Arsenic Trioxide co-treated with Calcitriol] results in increased expression of BAX protein (PMID 34025784)
- [Arsenic Trioxide co-treated with Curcumin] results in increased expression of BAX protein (PMID 27430728)
- [Arsenic Trioxide co-treated with Doxorubicin co-treated with Magnetite Nanoparticles analog] affects the expression of BAX mRNA (PMID 24738333)
- [Arsenic Trioxide co-treated with Doxorubicin co-treated with Magnetite Nanoparticles analog] affects the expression of BAX protein (PMID 24738333)
- [Arsenic Trioxide co-treated with NVP-BKM120] results in increased expression of BAX mRNA (PMID 31539632)
- [Arsenic Trioxide co-treated with phytosphingosine] results in increased localization of BAX protein (PMID 17237268)
- Arsenic Trioxide inhibits the reaction [BCL2 protein binds to BAX protein] (PMID 18412143)
- Arsenic Trioxide inhibits the reaction [BCL2 protein binds to BAX protein binds to VDAC1 protein] (PMID 17374990)
- Arsenic Trioxide inhibits the reaction [gaillardin results in increased expression of BAX mRNA] (PMID 38382534)
- Arsenic Trioxide promotes the reaction [Aprepitant results in increased expression of BAX mRNA] (PMID 30145367)
- Arsenic Trioxide promotes the reaction [BAX protein binds to BAX protein] (PMID 15735709, 17374990)
- Arsenic Trioxide promotes the reaction [Curcumin affects the localization of BAX protein] (PMID 20605902)
- Arsenic Trioxide promotes the reaction [Genistein results in increased expression of BAX protein] (PMID 20219070)
- Arsenic Trioxide promotes the reaction [Quercetin results in increased activity of BAX protein] (PMID 18359480)
- Arsenic Trioxide results in increased activity of and affects the localization of BAX protein (PMID 18412143)
- Arsenic Trioxide results in increased cleavage of and results in increased expression of BAX protein (PMID 15131059)
- Arsenic Trioxide results in increased localization of and results in increased activity of BAX protein (PMID 15735709, 23041229)
- [Arsenic Trioxide results in increased phosphorylation of BCL2 protein] inhibits the reaction [BCL2 protein binds to BAX protein] (PMID 18412143)
- [Arsenic Trioxide results in increased susceptibility to Ascorbic Acid] which results in increased expression of BAX protein (PMID 38160894)
- BAX results in increased susceptibility to Arsenic Trioxide (PMID 18412143)
- BCL2 protein inhibits the reaction [Arsenic Trioxide inhibits the reaction [BCL2 protein binds to BAX protein]] (PMID 18412143)
- BCL2 protein inhibits the reaction [Arsenic Trioxide results in increased activity of BAX protein] (PMID 15735709)
- benzyloxycarbonyl-valyl-alanyl-aspartic acid analog inhibits the reaction [Arsenic Trioxide results in increased cleavage of BAX protein] (PMID 15131059)
- [Bortezomib co-treated with Arsenic Trioxide] affects the expression of BAX protein (PMID 18718063)
- calpeptin inhibits the reaction [Arsenic Trioxide results in increased cleavage of BAX protein] (PMID 15131059)
- [CpG ODN 2216 co-treated with Arsenic Trioxide] results in increased expression of BAX protein (PMID 32642412)
- [Curcumin co-treated with Arsenic Trioxide] results in increased expression of BAX protein (PMID 36352148)
- Curcumin promotes the reaction [Arsenic Trioxide affects the localization of BAX protein] (PMID 20605902)
- Deoxyglucose promotes the reaction [Arsenic Trioxide results in increased localization of and results in increased activity of BAX protein] (PMID 23041229)
- [Docosahexaenoic Acids co-treated with Arsenic Trioxide] results in increased expression of BAX protein (PMID 12609832)
- Erlotinib Hydrochloride promotes the reaction [Arsenic Trioxide results in increased expression of BAX mRNA] (PMID 29274334)
- Gemcitabine promotes the reaction [Arsenic Trioxide results in increased expression of BAX protein] (PMID 36400307)
- Genistein promotes the reaction [Arsenic Trioxide results in increased expression of BAX protein] (PMID 20219070)
- GH1 protein promotes the reaction [Arsenic Trioxide results in increased expression of BAX mRNA] (PMID 23851143)
- GRB10 protein promotes the reaction [[Arsenic Trioxide co-treated with apatinib] results in increased expression of BAX protein] (PMID 39223679)
- Hydrogen Peroxide inhibits the reaction [Arsenic Trioxide results in increased expression of BAX protein] (PMID 15142122)
- ID1 protein inhibits the reaction [Arsenic Trioxide results in increased expression of BAX protein] (PMID 31079498)
- MAPK14 mutant form inhibits the reaction [Arsenic Trioxide affects the localization of BAX protein] (PMID 18412143)
- MARVELD1 protein inhibits the reaction [Arsenic Trioxide results in increased expression of BAX protein] (PMID 31205918)
- [MARVELD1 protein results in decreased susceptibility to Arsenic Trioxide] which results in decreased expression of BAX protein (PMID 31205918)
- MMP9 protein inhibits the reaction [Arsenic Trioxide results in increased expression of BAX protein] (PMID 24956101)
- MT2A protein inhibits the reaction [Arsenic Trioxide results in increased expression of BAX protein] (PMID 23664956)
- [NVP-BKM120 co-treated with Arsenic Trioxide] results in increased expression of BAX mRNA (PMID 30316766)
- pyrazolanthrone promotes the reaction [Arsenic Trioxide results in increased activity of and results in increased localization of BAX protein] (PMID 16972261)
- Quercetin promotes the reaction [Arsenic Trioxide results in increased activity of BAX protein] (PMID 18359480)
- Resveratrol promotes the reaction [Arsenic Trioxide results in increased expression of BAX protein] (PMID 26772155)
- [ruxolitinib co-treated with Arsenic Trioxide] results in increased expression of BAX mRNA (PMID 30012499)
- SB 203580 inhibits the reaction [[Arsenic Trioxide co-treated with phytosphingosine] results in increased localization of BAX protein] (PMID 17237268)
- [tetraarsenic tetrasulfide co-treated with Arsenic Trioxide] results in increased expression of BAX mRNA (PMID 26110921)
- [tetraarsenic tetrasulfide co-treated with Arsenic Trioxide] results in increased expression of BAX protein (PMID 26110921)
- Thioctic Acid inhibits the reaction [Arsenic Trioxide results in increased localization of BAX protein] (PMID 15735709)
- TNF protein promotes the reaction [Arsenic Trioxide affects the localization of BAX protein] (PMID 17673311)
- U 0126 promotes the reaction [Arsenic Trioxide results in increased activity of and results in increased localization of BAX protein] (PMID 16972261)
- [Valproic Acid co-treated with Arsenic Trioxide] results in increased expression of BAX mRNA (PMID 25815518)
- [Valproic Acid co-treated with Arsenic Trioxide] results in increased expression of BAX protein (PMID 25815518)
- Wortmannin inhibits the reaction [Hydrogen Peroxide inhibits the reaction [Arsenic Trioxide results in increased expression of BAX protein]] (PMID 15142122)
- [Arsenic Trioxide co-treated with VS-5584] results in increased expression of BBC3 mRNA (PMID 29574283)
- Dasatinib promotes the reaction [Arsenic Trioxide results in increased expression of BBC3 protein] (PMID 29266867)
- [Erlotinib Hydrochloride co-treated with Arsenic Trioxide] results in increased expression of BBC3 mRNA (PMID 29274334)
- pyrazolanthrone inhibits the reaction [Arsenic Trioxide results in increased expression of BBC3 protein] (PMID 30472098)
- [ruxolitinib co-treated with Arsenic Trioxide] results in increased expression of BBC3 mRNA (PMID 30012499)
- [sanguinarine co-treated with Arsenic Trioxide] results in increased expression of BBC3 mRNA (PMID 24345465)
- Arsenic Trioxide inhibits the reaction [4-aminophenylarsenoxide binds to BCAR1 protein] (PMID 26598702)
- Arsenic Trioxide inhibits the reaction [4-aminophenylarsenoxide binds to BCCIP protein] (PMID 26598702)
- 2-(4-nitrophenyl)-4-(4-fluorophenyl)-5-(4-pyridinyl)-1H-imidazole inhibits the reaction [Arsenic Trioxide results in increased phosphorylation of BCL2 protein] (PMID 18412143)
- 3-(4-methylphenylsulfonyl)-2-propenenitrile inhibits the reaction [Arsenic Trioxide affects the localization of BCL2 protein] (PMID 34303041)
- 3-(4-methylphenylsulfonyl)-2-propenenitrile inhibits the reaction [Arsenic Trioxide results in increased expression of BCL2 mRNA] (PMID 34303041)
- 3-(4-methylphenylsulfonyl)-2-propenenitrile inhibits the reaction [Arsenic Trioxide results in increased expression of BCL2 protein] (PMID 34303041)
- 3-methyladenine inhibits the reaction [Arsenic Trioxide results in decreased expression of BCL2] (PMID 25110043)
- 4-amino-1,8-naphthalimide inhibits the reaction [Arsenic Trioxide results in increased expression of BCL2 protein] (PMID 25972196)
- Acetylcysteine inhibits the reaction [Arsenic Trioxide promotes the reaction [Resveratrol results in decreased expression of BCL2 protein]] (PMID 26772155)
- Acetylcysteine inhibits the reaction [Arsenic Trioxide results in decreased expression of BCL2 protein] (PMID 26772155)
- Acetylcysteine inhibits the reaction [Arsenic Trioxide results in increased expression of and affects the localization of BCL2 protein] (PMID 34303041)
- Acetylcysteine inhibits the reaction [Arsenic Trioxide results in increased phosphorylation of BCL2 protein] (PMID 18412143)
- Acetylcysteine inhibits the reaction [Resveratrol promotes the reaction [Arsenic Trioxide results in decreased expression of BCL2 protein]] (PMID 26772155)
- [Arsenic Trioxide co-treated with apatinib] results in decreased expression of BCL2 protein (PMID 39223679)
- [Arsenic Trioxide co-treated with Aprepitant] results in decreased expression of BCL2 mRNA (PMID 30145367)
- [Arsenic Trioxide co-treated with Ascorbic Acid co-treated with Disulfiram] results in decreased expression of BCL2 protein (PMID 24126434)
- [Arsenic Trioxide co-treated with BCL2 mutant form] results in increased expression of BCL2 protein (PMID 14642526, 14642526)
- [Arsenic Trioxide co-treated with Bortezomib] results in decreased expression of BCL2 mRNA (PMID 20471514)
- [Arsenic Trioxide co-treated with Calcitriol] results in decreased expression of BCL2 mRNA (PMID 34025784)
- [Arsenic Trioxide co-treated with Calcitriol] results in decreased expression of BCL2 protein (PMID 34025784)
- [Arsenic Trioxide co-treated with Curcumin] affects the expression of BCL2 protein (PMID 27430728)
- [Arsenic Trioxide co-treated with Doxorubicin co-treated with Magnetite Nanoparticles analog] affects the expression of BCL2 mRNA (PMID 24738333)
- [Arsenic Trioxide co-treated with Doxorubicin co-treated with Magnetite Nanoparticles analog] affects the expression of BCL2 protein (PMID 24738333)
- [Arsenic Trioxide co-treated with epigallocatechin gallate] results in decreased expression of BCL2 protein (PMID 20950636)
- [Arsenic Trioxide co-treated with NVP-BKM120] results in decreased expression of BCL2 mRNA (PMID 31539632)
- [Arsenic Trioxide co-treated with PML protein] results in decreased expression of BCL2 (PMID 20377131)
- Arsenic Trioxide inhibits the reaction [gaillardin results in decreased expression of BCL2 mRNA] (PMID 38382534)
- Arsenic Trioxide promotes the reaction [Genistein results in decreased expression of BCL2 protein] (PMID 20219070)
